Disease: Developmental delay, dysmorphic facies, and brain anomalies
KEGG disease H02993
Category: Congenital malformation

Developmental delay, dysmorphic facies, and brain anomalies (DEVDFB) is a novel neurodevelopmental disorder characterized by global developmental delay, systemic dysmorphism, and epilepsy. It has been reported that mutations in U2AF2 cause this disease. U2AF2 encodes the large subunit of U2AF, an essential pre-mRNA splicing factor in an early step of splicing.

Genes
U2AF2 (U2 small nuclear RNA auxiliary factor 2)

Networks
Spliceosome (nt06547)

Classification
Human diseases in ICD-11 classification > 20 Developmental anomalies > LD90  Conditions with disorders of intellectual development as a relevant clinical feature
Pathway-based classification of diseases > Replication, repair and transcription > nt06547  Spliceosome

Cross-references
ICD-11: LD90.Y
OMIM: 620535

References
Hiraide T et al. Global developmental delay, systemic dysmorphism and epilepsy in a patient with a de novo U2AF2 variant. J Hum Genet 66:1185-1187 (2021) doi:10.1038/s10038-021-00948-4
Kittock CM et al. U2AF2 variant in a patient with developmental delay, dysmorphic features, and epilepsy. Am J Med Genet A 191:1968-1972 (2023) doi:10.1002/ajmg.a.63221
